Curated chemical-gene interactions, Comparative Toxicogenomics Database
Organism: organism not stated

Effects on cell and tissue processes:
- the compound affects apoptotic process, in Pulmonary Alveoli, Macrophages (PMID 15164313)
- the compound results in decreased apoptotic process, in Neutrophils (PMID 10802225)
- [the compound results in decreased apoptotic process] which results in increased abundance of Nitrites, in Neutrophils (PMID 10802225)
- the compound results in increased apoptotic process, in Hippocampus, Neurons (PMID 15234114)
- the compound affects cell population proliferation, in Pulmonary Alveoli, Macrophages (PMID 15164313)
- the compound results in increased lipid catabolic process, in Adipocytes (PMID 2161247)

Compound: Bucladesine (MeSH D003994)
